Compound: N-Succinyl-2-L-amino-6-oxoheptanedioate
KEGG compound C04462
Also called: N-Succinyl-L-2-amino-6-oxoheptanedioate; N-Succinyl-L-2-amino-6-oxopimelate; N-Succinyl-2-amino-6-oxo-L-pimelic acid; N-Succinyl-epsilon-keto-L-aminopimelic acid; (S)-2-(Succinylamino)-6-oxoheptanedioate

Properties:
- Formula: C11H15NO8
- Exact mass: 289.0798
- Mol weight: 289.24

Reactions:
- Succinyl-CoA + 2,3,4,5-Tetrahydrodipicolinate + H2O <=> CoA + N-Succinyl-2-L-amino-6-oxoheptanedioate (R04365, EC 2.3.1.117)
- N-Succinyl-LL-2,6-diaminoheptanedioate + 2-Oxoglutarate <=> N-Succinyl-2-L-amino-6-oxoheptanedioate + L-Glutamate (R04475, EC 2.6.1.17)

Pathways:
- Lysine biosynthesis (map00300)
- Metabolic pathways (map01100)
- Microbial metabolism in diverse environments (map01120)
- Biosynthesis of amino acids (map01230)

Modules:
- Lysine biosynthesis, succinyl-DAP pathway, aspartate => lysine (M00016)

Cross-references:
- PubChem: 7087
- ChEBI: 15685 35266
- KNApSAcK: C00007598
- J-GLOBAL: J788.069C
